Organism: Homo sapiens

Regulation collected from pathway and interaction resources:
- SEMA3A (Semaphorin-3A) acts on [this complex] [ICELLNET; PMID 21832283]

Intercellular roles and location: adhesion, cell adhesion, cell surface, extracellular, intracellular, plasma membrane, plasma membrane transmembrane, receptor, transmembrane

Target: NRP1+PLXNA1+PLXNA4
Identifier: complex of O14786_Q9HCM2_Q9UIW2